Organism: Homo sapiens

Regulation collected from pathway and interaction resources:
BIRC6+RPS27A complex activates [this gene product] [SIGNOR; PMID 34199813]
BIRC6+UBA52 complex activates [this gene product] [SIGNOR; PMID 34199813]
BIRC6+UBB complex activates [this gene product] [SIGNOR; PMID 34199813]
BIRC6+UBC complex activates [this gene product] [SIGNOR; PMID 34199813]
RPS27A+UBE2A complex activates [this gene product] [SIGNOR; PMID 34199813]
RPS27A+UBE2B complex activates [this gene product] [SIGNOR; PMID 34199813]
RPS27A+UBE2C complex activates [this gene product] [SIGNOR; PMID 34199813]
RPS27A+UBE2D1 complex activates [this gene product] [SIGNOR; PMID 34199813]
RPS27A+UBE2D2 complex activates [this gene product] [SIGNOR; PMID 34199813]
RPS27A+UBE2D3 complex activates [this gene product] [SIGNOR; PMID 34199813]
RPS27A+UBE2D4 complex activates [this gene product] [SIGNOR; PMID 34199813]
RPS27A+UBE2E1 complex activates [this gene product] [SIGNOR; PMID 34199813]
RPS27A+UBE2E2 complex activates [this gene product] [SIGNOR; PMID 34199813]
RPS27A+UBE2E3 complex activates [this gene product] [SIGNOR; PMID 34199813]
RPS27A+UBE2G1 complex activates [this gene product] [SIGNOR; PMID 34199813]
RPS27A+UBE2G2 complex activates [this gene product] [SIGNOR; PMID 34199813]
RPS27A+UBE2H complex activates [this gene product] [SIGNOR; PMID 34199813]
RPS27A+UBE2I complex activates [this gene product] [SIGNOR; PMID 34199813]
RPS27A+UBE2J1 complex activates [this gene product] [SIGNOR; PMID 34199813]
RPS27A+UBE2J2 complex activates [this gene product] [SIGNOR; PMID 34199813]
RPS27A+UBE2K complex activates [this gene product] [SIGNOR; PMID 34199813]
RPS27A+UBE2L3 complex activates [this gene product] [SIGNOR; PMID 34199813]
RPS27A+UBE2L5 complex activates [this gene product] [SIGNOR; PMID 34199813]
RPS27A+UBE2L6 complex activates [this gene product] [SIGNOR; PMID 34199813]
RPS27A+UBE2M complex activates [this gene product] [SIGNOR; PMID 34199813]
RPS27A+UBE2N complex activates [this gene product] [SIGNOR; PMID 34199813]
RPS27A+UBE2NL complex activates [this gene product] [SIGNOR; PMID 34199813]
RPS27A+UBE2Q1 complex activates [this gene product] [SIGNOR; PMID 34199813]
RPS27A+UBE2Q2 complex activates [this gene product] [SIGNOR; PMID 34199813]
RPS27A+UBE2R2 complex activates [this gene product] [SIGNOR; PMID 34199813]
RPS27A+UBE2S complex activates [this gene product] [SIGNOR; PMID 34199813]
RPS27A+UBE2T complex activates [this gene product] [SIGNOR; PMID 34199813]
RPS27A+UBE2U complex activates [this gene product] [SIGNOR; PMID 34199813]
RPS27A+UBE2V1 complex activates [this gene product] [SIGNOR; PMID 34199813]
RPS27A+UBE2V2 complex activates [this gene product] [SIGNOR; PMID 34199813]
RPS27A+UBE2W complex activates [this gene product] [SIGNOR; PMID 34199813]
RPS27A+UBE2Z complex activates [this gene product] [SIGNOR; PMID 34199813]
UBA52+UBE2A complex activates [this gene product] [SIGNOR; PMID 34199813]
UBA52+UBE2B complex activates [this gene product] [SIGNOR; PMID 34199813]
UBA52+UBE2C complex activates [this gene product] [SIGNOR; PMID 34199813]
UBA52+UBE2D1 complex activates [this gene product] [SIGNOR; PMID 34199813]
UBA52+UBE2D2 complex activates [this gene product] [SIGNOR; PMID 34199813]
UBA52+UBE2D3 complex activates [this gene product] [SIGNOR; PMID 34199813]
UBA52+UBE2D4 complex activates [this gene product] [SIGNOR; PMID 34199813]
UBA52+UBE2E1 complex activates [this gene product] [SIGNOR; PMID 34199813]
UBA52+UBE2E2 complex activates [this gene product] [SIGNOR; PMID 34199813]
UBA52+UBE2E3 complex activates [this gene product] [SIGNOR; PMID 34199813]
UBA52+UBE2G1 complex activates [this gene product] [SIGNOR; PMID 34199813]
UBA52+UBE2G2 complex activates [this gene product] [SIGNOR; PMID 34199813]
UBA52+UBE2H complex activates [this gene product] [SIGNOR; PMID 34199813]
UBA52+UBE2I complex activates [this gene product] [SIGNOR; PMID 34199813]
UBA52+UBE2J1 complex activates [this gene product] [SIGNOR; PMID 34199813]
UBA52+UBE2J2 complex activates [this gene product] [SIGNOR; PMID 34199813]
UBA52+UBE2K complex activates [this gene product] [SIGNOR; PMID 34199813]
UBA52+UBE2L3 complex activates [this gene product] [SIGNOR; PMID 34199813]
UBA52+UBE2L5 complex activates [this gene product] [SIGNOR; PMID 34199813]
UBA52+UBE2L6 complex activates [this gene product] [SIGNOR; PMID 34199813]
UBA52+UBE2M complex activates [this gene product] [SIGNOR; PMID 34199813]
UBA52+UBE2N complex activates [this gene product] [SIGNOR; PMID 34199813]
UBA52+UBE2NL complex activates [this gene product] [SIGNOR; PMID 34199813]
UBA52+UBE2Q1 complex activates [this gene product] [SIGNOR; PMID 34199813]
UBA52+UBE2Q2 complex activates [this gene product] [SIGNOR; PMID 34199813]
UBA52+UBE2R2 complex activates [this gene product] [SIGNOR; PMID 34199813]
UBA52+UBE2S complex activates [this gene product] [SIGNOR; PMID 34199813]
UBA52+UBE2T complex activates [this gene product] [SIGNOR; PMID 34199813]
UBA52+UBE2U complex activates [this gene product] [SIGNOR; PMID 34199813]
UBA52+UBE2V1 complex activates [this gene product] [SIGNOR; PMID 34199813]
UBA52+UBE2V2 complex activates [this gene product] [SIGNOR; PMID 34199813]
UBA52+UBE2W complex activates [this gene product] [SIGNOR; PMID 34199813]
UBA52+UBE2Z complex activates [this gene product] [SIGNOR; PMID 34199813]
UBB+UBE2A complex activates [this gene product] [SIGNOR; PMID 34199813]
UBB+UBE2B complex activates [this gene product] [SIGNOR; PMID 34199813]
UBB+UBE2C complex activates [this gene product] [SIGNOR; PMID 34199813]
UBB+UBE2D1 complex activates [this gene product] [SIGNOR; PMID 34199813]
UBB+UBE2D2 complex activates [this gene product] [SIGNOR; PMID 34199813]
UBB+UBE2D3 complex activates [this gene product] [SIGNOR; PMID 34199813]
UBB+UBE2D4 complex activates [this gene product] [SIGNOR; PMID 34199813]
UBB+UBE2E1 complex activates [this gene product] [SIGNOR; PMID 34199813]
UBB+UBE2E2 complex activates [this gene product] [SIGNOR; PMID 34199813]
UBB+UBE2E3 complex activates [this gene product] [SIGNOR; PMID 34199813]
UBB+UBE2G1 complex activates [this gene product] [SIGNOR; PMID 34199813]
UBB+UBE2G2 complex activates [this gene product] [SIGNOR; PMID 34199813]
UBB+UBE2H complex activates [this gene product] [SIGNOR; PMID 34199813]
UBB+UBE2I complex activates [this gene product] [SIGNOR; PMID 34199813]
UBB+UBE2J1 complex activates [this gene product] [SIGNOR; PMID 34199813]
UBB+UBE2J2 complex activates [this gene product] [SIGNOR; PMID 34199813]
UBB+UBE2K complex activates [this gene product] [SIGNOR; PMID 34199813]
UBB+UBE2L3 complex activates [this gene product] [SIGNOR; PMID 34199813]
UBB+UBE2L5 complex activates [this gene product] [SIGNOR; PMID 34199813]
UBB+UBE2L6 complex activates [this gene product] [SIGNOR; PMID 34199813]
UBB+UBE2M complex activates [this gene product] [SIGNOR; PMID 34199813]
UBB+UBE2N complex activates [this gene product] [SIGNOR; PMID 34199813]
UBB+UBE2NL complex activates [this gene product] [SIGNOR; PMID 34199813]
UBB+UBE2Q1 complex activates [this gene product] [SIGNOR; PMID 34199813]
UBB+UBE2Q2 complex activates [this gene product] [SIGNOR; PMID 34199813]
UBB+UBE2R2 complex activates [this gene product] [SIGNOR; PMID 34199813]
UBB+UBE2S complex activates [this gene product] [SIGNOR; PMID 34199813]
UBB+UBE2T complex activates [this gene product] [SIGNOR; PMID 34199813]
UBB+UBE2U complex activates [this gene product] [SIGNOR; PMID 34199813]
UBB+UBE2V1 complex activates [this gene product] [SIGNOR; PMID 34199813]
UBB+UBE2V2 complex activates [this gene product] [SIGNOR; PMID 34199813]
UBB+UBE2W complex activates [this gene product] [SIGNOR; PMID 34199813]
UBB+UBE2Z complex activates [this gene product] [SIGNOR; PMID 34199813]
UBC+UBE2A complex activates [this gene product] [SIGNOR; PMID 34199813]
UBC+UBE2B complex activates [this gene product] [SIGNOR; PMID 34199813]
UBC+UBE2C complex activates [this gene product] [SIGNOR; PMID 34199813]
UBC+UBE2D1 complex activates [this gene product] [SIGNOR; PMID 34199813]
UBC+UBE2D2 complex activates [this gene product] [SIGNOR; PMID 34199813]
UBC+UBE2D3 complex activates [this gene product] [SIGNOR; PMID 34199813]
UBC+UBE2D4 complex activates [this gene product] [SIGNOR; PMID 34199813]
UBC+UBE2E1 complex activates [this gene product] [SIGNOR; PMID 34199813]
UBC+UBE2E2 complex activates [this gene product] [SIGNOR; PMID 34199813]
UBC+UBE2E3 complex activates [this gene product] [SIGNOR; PMID 34199813]
UBC+UBE2G1 complex activates [this gene product] [SIGNOR; PMID 34199813]
UBC+UBE2G2 complex activates [this gene product] [SIGNOR; PMID 34199813]
UBC+UBE2H complex activates [this gene product] [SIGNOR; PMID 34199813]
UBC+UBE2I complex activates [this gene product] [SIGNOR; PMID 34199813]
UBC+UBE2J1 complex activates [this gene product] [SIGNOR; PMID 34199813]
UBC+UBE2J2 complex activates [this gene product] [SIGNOR; PMID 34199813]
UBC+UBE2K complex activates [this gene product] [SIGNOR; PMID 34199813]
UBC+UBE2L3 complex activates [this gene product] [SIGNOR; PMID 34199813]
UBC+UBE2L5 complex activates [this gene product] [SIGNOR; PMID 34199813]
UBC+UBE2L6 complex activates [this gene product] [SIGNOR; PMID 34199813]
UBC+UBE2M complex activates [this gene product] [SIGNOR; PMID 34199813]
UBC+UBE2N complex activates [this gene product] [SIGNOR; PMID 34199813]
UBC+UBE2NL complex activates [this gene product] [SIGNOR; PMID 34199813]
UBC+UBE2Q1 complex activates [this gene product] [SIGNOR; PMID 34199813]
UBC+UBE2Q2 complex activates [this gene product] [SIGNOR; PMID 34199813]
UBC+UBE2R2 complex activates [this gene product] [SIGNOR; PMID 34199813]
UBC+UBE2S complex activates [this gene product] [SIGNOR; PMID 34199813]
UBC+UBE2T complex activates [this gene product] [SIGNOR; PMID 34199813]
UBC+UBE2U complex activates [this gene product] [SIGNOR; PMID 34199813]
UBC+UBE2V1 complex activates [this gene product] [SIGNOR; PMID 34199813]
UBC+UBE2V2 complex activates [this gene product] [SIGNOR; PMID 34199813]
UBC+UBE2W complex activates [this gene product] [SIGNOR; PMID 34199813]
UBC+UBE2Z complex activates [this gene product] [SIGNOR; PMID 34199813]

Intercellular roles and location: intracellular

Target: RNF141
Identifier: Q8WVD5
Protein name: RING finger protein 141